SDE2 (chromosome 1 open reading frame 55)
Signalling relations curated in SPIKE. Organism: Homo sapiens.

- Upstream: ATM regulates (effect not stated) SDE2 by phosphorylation [Matsuoka 2007, PMID 17525332]